Organism: Aeropyrum pernix (strain ATCC 700893 / DSM 11879 / JCM 9820 / NBRC 100138 / K1)

Member: Probable cobalamin biosynthesis protein CobD, gene cobD (APE_2039.1), UniProt Q9YAA0
  Location: Cell membrane; Multi-pass membrane protein
  Function: Converts cobyric acid to cobinamide by the addition of aminopropanol on the F carboxylic group.

Pathway: adenosylcobalamin biosynthesis (cofactor biosynthesis) in Aeropyrum pernix (strain ATCC 700893 / DSM 11879 / JCM 9820 / NBRC 100138 / K1).
